Smap2: innate immunity interactions
Curated in InnateDB. Organism: Mus musculus.

Smap2 physically associates with Pias1 (physical association). two hybrid, PMID 18413247
Smap2 physically associates with Pias3 (physical association). two hybrid, PMID 18413247
Smap2 physically associates with Ube2i (physical association). two hybrid, PMID 18413247